Data on one enzyme class from the literature (BRENDA) (part 2 of 2)
Reaction: D-glucose 6-phosphate = 2-deoxy-L-scyllo-inosose + phosphate
Natural substrates and products in Streptoalloteichus hindustanus: D-glucose 6-phosphate -> 2-deoxy-L-scyllo-inosose + phosphate [Hirayama 2006]
Cofactors in Streptoalloteichus hindustanus: NAD+ (required) [Hirayama 2006]
KM in Streptoalloteichus hindustanus: 0.69 mM for D-glucose 6-phosphate (pH not specified in the publication, 46°C) [Hirayama 2006]
kcat in Streptoalloteichus hindustanus: 0.075 s-1 for D-glucose 6-phosphate (pH not specified in the publication, 46°C) [Hirayama 2006]
kcat/KM in Streptoalloteichus hindustanus: 0.11 mM-1 s-1 for D-glucose 6-phosphate (pH not specified in the publication, 46°C) [Hirayama 2006]
Function in Streptoalloteichus hindustanus: Streptoalloteichus hindustanus seems to have two sets of DOS-containing antibiotic biosynthetic gene cluster for tobramycin and apramycin [Hirayama 2006]
Temperature optimum in Streptoalloteichus hindustanus: 46 °C (assay at) [Hirayama 2006]
Cloning in Streptoalloteichus hindustanus: gene alloH, DNA and amino acid sequence determination and analysis, comparisons of the gene cluster with similar ones, expression in Escherichia coli [Hirayama 2006]
Purification in Streptoalloteichus hindustanus: recombinant AlloH from Escherichia coli by anion exchange chromatography and gel filtration [Hirayama 2006]
Natural substrates and products in Streptoalloteichus tenebrarius: D-glucose 6-phosphate -> 2-deoxy-L-scyllo-inosose + phosphate [Kharel 2003, Lim 2018]
Cofactors in Streptoalloteichus tenebrarius: NAD+ (required) [Kharel 2003]
Metals and ions in Streptoalloteichus tenebrarius: Co2+ (required) [Kharel 2003]
Function in Streptoalloteichus tenebrarius: metabolism (DOI synthase is a key enzyme in the biosynthesis of 2-deoxy-scyllo-inosose, DOS) [Kharel 2003]; physiological function (2-deoxy-scyllo-inosose (DOI) synthase, which uses glucose-6-phosphate as a substrate for DOI biosynthesis, is indispensably involved in the initial stage of the biosynthesis of 2-deoxystreptamine-containing aminoglycoside antibiotics including butirosin, gentamicin, kanamycin, and tobramycin) [Lim 2018]
Variants in Streptoalloteichus tenebrarius: construction of several metabolically engineered recombinant strains of Bacillus subtilis, and comparison of the DOI titer produced by the recombinants that express a heterologous DOI synthase. The expression of gene btrC encoding DOI synthase derived from tobramycin-producing Streptomyces tenebrarius in recombinant of Bacillus subtilis strain BSDOI-15, in which both genes pgi and pgcA are disrupted, significantly enhances the 2-deoxy-scyllo-inosose (DOI) titer to up to 37.2 g/l, fed-batch fermentation, UPLC-ESI-MS/MS analysis of DOI production [Lim 2018]
Cloning in Streptoalloteichus tenebrarius: gene btrC, DNA and amino acid sequence determination and analysis, sequence comparisons, overexpression in Escherichia coli strain BL21(DE3) [Kharel 2003]; gene tbmA, functional recombinant expression codon-optimized gene in Bacillus subtilis strain 168-DOI-15, in which both genes pgi and pgcA are disrupted [Lim 2018]
Natural substrates and products in Streptomyces kanamyceticus / Streptomyces ribosidificus: D-glucose 6-phosphate -> 2-deoxy-L-scyllo-inosose + phosphate [Kharel 2003]
Cofactors in Streptomyces kanamyceticus / Streptomyces ribosidificus: NAD+ (required) [Kharel 2003]
Metals and ions in Streptomyces kanamyceticus / Streptomyces ribosidificus: Co2+ (required) [Kharel 2003]
Function in Streptomyces kanamyceticus / Streptomyces ribosidificus: metabolism (DOI synthase is a key enzyme in the biosynthesis of 2-deoxy-scyllo-inosose, DOS) [Kharel 2003]
Cloning in Streptomyces kanamyceticus / Streptomyces ribosidificus: gene btrC, DNA and amino acid sequence determination and analysis, sequence comparisons, overexpression in Escherichia coli strain BL21(DE3) [Kharel 2003]
Natural substrates and products in Streptomyces fradiae IFO 13147: D-glucose 6-phosphate -> 2-deoxy-L-scyllo-inosose + phosphate (intramolecular carbocyclization, multistep process) [Kudo 1999a]
Natural substrates and products in Streptoalloteichus hindustanus JCM 3268: D-glucose 6-phosphate -> 2-deoxy-L-scyllo-inosose + phosphate [Hirayama 2006]
Natural substrates and products in Streptoalloteichus tenebrarius IFO 13396 / Streptomyces kanamyceticus IFO13414 / Streptomyces ribosidificus IFO13796: D-glucose 6-phosphate -> 2-deoxy-L-scyllo-inosose + phosphate [Kharel 2003]
Natural substrates and products in Streptoalloteichus tenebrarius ATCC 17920: D-glucose 6-phosphate -> 2-deoxy-L-scyllo-inosose + phosphate [Lim 2018]

Enzyme: EC 4.2.3.124: 2-deoxy-scyllo-inosose synthase.
Protein in Streptoalloteichus hindustanus: gene allloH [Hirayama 2006]
Names used in Streptoalloteichus hindustanus: AlloH [Hirayama 2006]; DOI synthase [Hirayama 2006]
Protein in Streptoalloteichus tenebrarius: gene btrC [Kharel 2003]; tbmA (Q2MF16) [Lim 2018]
Names used in Streptoalloteichus tenebrarius: DOI synthase [Kharel 2003, Lim 2018]; tbmA [Lim 2018]
Protein in Streptomyces kanamyceticus / Streptomyces ribosidificus: gene btrC [Kharel 2003]
Names used in Streptomyces kanamyceticus / Streptomyces ribosidificus: DOI synthase [Kharel 2003]
Protein in Streptomyces fradiae IFO 13147: gene btrC, a neomycin producing strain [Kudo 1999a]
Protein in Streptoalloteichus hindustanus JCM 3268: gene allloH [Hirayama 2006]
Protein in Streptoalloteichus tenebrarius IFO 13396 / Streptomyces kanamyceticus IFO13414 / Streptomyces ribosidificus IFO13796: gene btrC [Kharel 2003]
Protein in Streptoalloteichus tenebrarius ATCC 17920: tbmA (Q2MF16) [Lim 2018]
Protein in no activity in Streptomyces lividans / no activity in Streptomyces lividans TK24: studied in [Kharel 2003]

References:
[Kudo 1999a] Kudo, F.; Tamegai, H.; Fujiwara, T.; Tagami, U.; Hirayama, K.; Kakinuma, K. Molecular cloning of the gene for the key carbocycle-forming enzyme in the biosynthesis of 2-deoxystreptamine-containing aminocyclitol antibiotics and its comparison with dehydroquinate synthase (1999), J. Antibiot., 52, 559-571.
[Hirayama 2006] Hirayama, T.; Tamegai, H.; Kudo, F.; Kojima, K.; Kakinuma, K.; Eguchi, T. Biosynthesis of 2-deoxystreptamine-containing antibiotics in Streptoalloteichus hindustanus JCM 3268: characterization of 2-deoxy-scyllo-inosose synthase (2006), J. Antibiot., 59, 358-361.
[Kharel 2003] Kharel, M.; Subba, B.; Lee, H.; Liou, K.; Woo, J.; Kim, D.; Moon, Y.; Sohng, J. Identification of 2-deoxy-scyllo-inosose synthase in aminoglycoside producer Streptomyces (2003), J. Microbiol. Biotechnol., 13, 828-831.
[Lim 2018] Lim, J.H.; Hwang, H.H.; Lee, N.J.; Lee, J.W.; Seo, E.G.; Son, H.B.; Kim, H.J.; Yoon, Y.J.; Park, J.W. Enhanced biosynthesis of 2-deoxy-scyllo-inosose in metabolically engineered Bacillus subtilis recombinants (2018), Front. Microbiol., 9, 2333 .